Organism: Brucella suis (strain ATCC 23445 / NCTC 10510)

Sub-pathway: biotin from 7,8-diaminononanoate
Step 1 of 2: ATP-dependent dethiobiotin synthetase BioD, gene bioD (BSUIS_B0490), UniProt A9WYH0, EC 6.3.3.3
  (7R,8S)-7,8-diammoniononanoate + CO2 + ATP = (4R,5S)-dethiobiotin + ADP + phosphate + 3 H(+) [RHEA:15805]
  Cofactors: Mg(2+)
  Location: Cytoplasm
  Function: Catalyzes a mechanistically unusual reaction, the ATP-dependent insertion of CO2 between the N7 and N8 nitrogen atoms of 7,8-diaminopelargonic acid (DAPA, also called 7,8-diammoniononanoate) to form a ureido ring.
  Evidence for the pathway: by sequence model
Step 2 of 2: Biotin synthase, gene bioB (BSUIS_B0492), UniProt A9WYH2, EC 2.8.1.6
  (4R,5S)-dethiobiotin + (sulfur carrier)-SH + 2 reduced [2Fe-2S]-[ferredoxin] + 2 S-adenosyl-L-methionine = (sulfur carrier)-H + biotin + 2 5'-deoxyadenosine + 2 L-methionine + 2 oxidized [2Fe-2S]-[ferredoxin] [RHEA:22060]
  Cofactors: [4Fe-4S] cluster, [2Fe-2S] cluster
  Evidence for the pathway: by sequence model

Pathway: biotin biosynthesis (cofactor biosynthesis) in Brucella suis (strain ATCC 23445 / NCTC 10510).
